BioModels BIOMD0000000647: Kwang2003 - The influence of RKIP on the ERK signaling pathway

Organism: Homo sapiens
Publication: doi:10.1007/3-540-36481-1_11
Annotated as: KEGG map04010, GO:0070372

Kwang2003 - The influence of RKIP on the ERK signaling pathway
This model is described in the article:
Mathematical Modeling of the Influence of RKIP on the ERK Signaling Pathway
Kwang-Hyun Cho, Sung-Young Shin, Hyun-Woo Kim, Olaf Wolkenhauer, Brian McFerran and Walter Kolch
Computational Methods in Systems Biology: First International Workshop, CMSB 2003 Rovereto, Italy, February 24â??26, 2003 Proceedings
Abstract:
This paper investigates the influence of the Raf Kinase Inhibitor Pro- tein (RKIP) on the Extracellular signal Regulated Kinase (ERK) signaling pathway through mathematical modeling and simulation. Using nonlinear ordi- nary differential equations to represent biochemical reactions in the pathway, we suggest a technique for parameter estimation, utilizing time series data of proteins involved in the signaling pathway. The mathematical model allows the simulation the sensitivity of the ERK pathway to variations of initial RKIP and ERK-PP (phosphorylated ERK) concentrations along with time. Throughout the simulation study, we can qualitatively validate the proposed mathematical model compared with experimental results.

Compartments: cytoplasm (size 1)

Species
- Raf1: initial 2; UniProt P04049 RAF1
- RKIP: initial 2.5; NCIT:C2336
- Raf1_RKIP: initial 0; UniProt P04049 RAF1; NCIT:C2336; GO:0043234
- Raf1_RKIP_ERKPP: initial 0; UniProt P27361 MAPK3; UniProt P04049 RAF1; NCIT:C2336; GO:0043234
- ERK: initial 0; UniProt P27361 MAPK3
- RKIPP: initial 0; NCIT:C2336
- MEKPP: initial 2.5; UniProt Q02750 MAP2K1
- MEKPP_ERK: initial 0; UniProt P27361 MAPK3; UniProt Q02750 MAP2K1; GO:0043234
- ERKPP: initial 2.5; UniProt P27361 MAPK3
- RP: initial 3; NCIT:C16981
- RKIPP_RP: initial 0; NCIT:C2336

Reactions
1. Raf1_RKIP complex formation: Raf1 + RKIP => Raf1_RKIP
   rate = cytoplasm * k1 * Raf1 * RKIP
2. Raf1_RKIP complex disassembly: Raf1_RKIP => Raf1 + RKIP
   rate = cytoplasm * k2 * Raf1_RKIP
   NCIT:C52475
3. Raf1_RKIP_ERKPP complex formation: Raf1_RKIP + ERKPP => Raf1_RKIP_ERKPP
   rate = cytoplasm * k3 * Raf1_RKIP * ERKPP
4. Raf1_RKIP_ERKPP complex disassembly (ERK phosphorylation): Raf1_RKIP_ERKPP => Raf1_RKIP + ERKPP
   rate = cytoplasm * k4 * Raf1_RKIP_ERKPP
   GO:0016310, NCIT:C52475
5. Raf1_RKIP_ERKPP complex disassembly (RKIP phosphorylation): Raf1_RKIP_ERKPP => Raf1 + ERK + RKIPP
   rate = cytoplasm * k5 * Raf1_RKIP_ERKPP
   NCIT:C52475, GO:0016310
6. MEKPP_ERK complex formation: ERK + MEKPP => MEKPP_ERK
   rate = cytoplasm * k6 * ERK * MEKPP
7. MEKPP_ERK complex disassembly (ERK unphosphorylated): MEKPP_ERK => ERK + MEKPP
   rate = cytoplasm * k7 * MEKPP_ERK
   GO:0016310, NCIT:C52475
8. MEKPP_ERK complex disassembly (ERK phosphorylated): MEKPP_ERK => MEKPP + ERKPP
   rate = cytoplasm * k8 * MEKPP_ERK
   GO:0016310, NCIT:C52475
9. RKIPP_RP comlex formation: RKIPP + RP => RKIPP_RP
   rate = cytoplasm * k9 * RKIPP * RP
10. RKIPP_RP complex disassembly (phosphorylated RKIP): RKIPP_RP => RP + RKIPP
   rate = cytoplasm * k10 * RKIPP_RP
   GO:0016310, NCIT:C52475
11. RKIPP_RP complex disassembly (unphosphorylated RKIP): RKIPP_RP => RP + RKIP
   rate = cytoplasm * k11 * RKIPP_RP
   GO:0016310, NCIT:C52475

Parameters
k1 = 0.53; k2 = 0.0072; k3 = 0.625; k4 = 0.00245; k5 = 0.0315; k6 = 0.8; k7 = 0.0075; k8 = 0.071; k9 = 0.92; k10 = 0.00122; k11 = 0.87